Pathway figure: PTCH1 and DISP1 in the Hedgehog (HH) signaling pathway
Paper: The SLC-ome of membrane transport: From molecular discovery to
physiology and clinical applications. Gergely Gyimesi, et al. Physiol Rev. 2025 Sep 30;NA(NA). PMC7619124, F56
Text mining of the figure suggests these Homo sapiens genes: DISP1, SHH, SCUBE2, PTCH1, SSD, SMO, GLI1

Caption: SHH-producing cells secrete the sonic hedgehog (SHH) protein, a signaling molecule crucial for development and homeostasis (top part of the figure). The HH pathway plays a role in the development of many tissues during embryogenesis and has also been shown to function in self-renewing adult tissues (1). SHH-target cells (bottom part of the figure) respond to the SHH protein by activating downstream signaling pathways that lead to changes in gene expression and cellular behavior. These cells play crucial roles in embryonic development, tissue regeneration, and diseases, including cancer. Figure created de novo; elements of the conceptual framework are based on multiple sources, including (5)
